P2Y purinoceptor 2 (gene P2RY2, UniProt P41231, HMDBP02449, locus 11q13.5-q14.1); also called ATP receptor, P2U purinoceptor 1, P2U1, P2Y2, Purinergic receptor

Organism: Homo sapiens
Location: Cell membrane; Multi-pass membrane protein
General function: Involved in G-protein coupled receptor protein signaling pathway
Specific function: Receptor for ATP and UTP coupled to G-proteins that activate a phosphatidylinositol-calcium second messenger system. The affinity range is UTP = ATP > ATP-gamma-S >> 2-methylthio-ATP = ADP
Domains: 7tm_1 (PF00001)

Associated metabolites:
Calcium; Suramin (PMID 8762097, 9647463, 16388598, 9112981, 11132624)

Gene Ontology:
Component: intrinsic to membrane; membrane part; integral to membrane; cell part
Function: g-protein coupled receptor activity; nucleotide receptor activity, g-protein coupled; purinergic nucleotide receptor activity, g-protein coupled; molecular transducer activity; signal transducer activity; receptor activity; transmembrane receptor activity
Process: g-protein coupled receptor protein signaling pathway; cell surface receptor linked signaling pathway; signaling pathway; signaling

References:
PMID 14702039, PMID 15489334, PMID 16554811, PMID 8159738, PMID 7809171